Organism: Pyrobaculum arsenaticum (strain DSM 13514 / JCM 11321 / PZ6)

Sub-pathway: 5-aminolevulinate from L-glutamyl-tRNA(Glu)
Step 1 of 2: Glutamyl-tRNA reductase 1, gene hemA1 (Pars_0928), UniProt A4WJE1, EC 1.2.1.70
  (S)-4-amino-5-oxopentanoate + tRNA(Glu) + NADP(+) = L-glutamyl-tRNA(Glu) + NADPH + H(+) [RHEA:12344]
  Function: Catalyzes the NADPH-dependent reduction of glutamyl-tRNA(Glu) to glutamate 1-semialdehyde (GSA).
  Evidence for the pathway: by sequence model
Step 1 of 2: Glutamyl-tRNA reductase 2, gene hemA2 (Pars_2261), UniProt A4WN38, EC 1.2.1.70
  (S)-4-amino-5-oxopentanoate + tRNA(Glu) + NADP(+) = L-glutamyl-tRNA(Glu) + NADPH + H(+) [RHEA:12344]
  Evidence for the pathway: by sequence model
Step 2 of 2: Glutamate-1-semialdehyde 2,1-aminomutase, gene hemL (Pars_2254), UniProt A4WN33, EC 5.4.3.8
  (S)-4-amino-5-oxopentanoate = 5-aminolevulinate [RHEA:14265]
  Cofactors: pyridoxal 5'-phosphate
  Location: Cytoplasm
  Evidence for the pathway: by sequence model

Sub-pathway: coproporphyrinogen-III from 5-aminolevulinate
Step 2 of 4: Probable porphobilinogen deaminase, gene hemC (Pars_2245), UniProt A4WN24, EC 2.5.1.61
  4 porphobilinogen + H2O = hydroxymethylbilane + 4 NH4(+) [RHEA:13185]
  Cofactors: dipyrromethane
  Function: Tetrapolymerization of the monopyrrole PBG into the hydroxymethylbilane pre-uroporphyrinogen in several discrete steps.
  Evidence for the pathway: by sequence model

Pathway: protoporphyrin-IX biosynthesis (porphyrin-containing compound metabolism) in Pyrobaculum arsenaticum (strain DSM 13514 / JCM 11321 / PZ6).
